Glycan: (D/L3-en-4dHex-ol)1 (Gal)1 (GlcNAc)1 (LFuc)1
KEGG glycan G02044

Properties
Mass: 511.5 (D/L3-en-4dHex-ol)
Composition: (D/L3-en-4dHex-ol)1 (Gal)1 (GlcNAc)1 (LFuc)1

Cross-references
CCSD
GlyTouCan: G49108XI
JCGGDB: JCGG-STR009154
